Subunit: AGPAT2
Organism: Homo sapiens

Complexes listed under this subunit:
1. Seipin-AGPAT2 complex: AGPAT2, BSCL2 [CORUM; PMID 25737955]